Reaction class: C1c-C2b:C6a-*:C1b+N1a-C1b+N2b; N1a-N2b:*-O1b:C1c-C2b
KEGG reaction class RC02295 (atom-type changes at the reaction centre, the different atoms and the matched atoms)

## Substrate-product pairs
- L-Tryptophan / Indole-3-acetaldehyde oxime
- L-Phenylalanine / (Z)-Phenylacetaldehyde oxime
- L-Phenylalanine / (E)-Phenylacetaldoxime
- L-Tyrosine / (E)-4-Hydroxyphenylacetaldoxime
- L-Leucine / 3-Methylbutyraldehyde oxime
- Homomethionine / 4-Methylthiobutanaldoxime
- Dihomomethionine / 5-Methylthiopentanaldoxime
- Trihomomethionine / 6-Methylthiohexanaldoxime
- Tetrahomomethionine / 7-Methylthioheptanaldoxime
- Pentahomomethionine / 8-Methylthiooctanaldoxime
- Hexahomomethionine / 9-Methylthiononanaldoxime
- L-Homophenylalanine / 3-Phenylpropionaldoxim
- L-Polyhomomethionine / omega-(Methylthio)-(E)-alkanal oxime

## Reactions
- L-Tryptophan + 2 [Reduced NADPH---hemoprotein reductase] + 2 Oxygen <=> Indole-3-acetaldehyde oxime + 2 [Oxidized NADPH---hemoprotein reductase] + CO2 + 3 H2O (R08160)
- L-Phenylalanine + 2 Oxygen + 2 [Reduced NADPH---hemoprotein reductase] <=> (Z)-Phenylacetaldehyde oxime + 2 [Oxidized NADPH---hemoprotein reductase] + CO2 + 3 H2O (R08652)
- L-Homophenylalanine + 2 Oxygen + 2 NADPH + 2 H+ <=> 3-Phenylpropionaldoxim + 2 NADP+ + CO2 + 3 H2O (R08655)
- L-Leucine + 2 Oxygen + 2 NADPH + 2 H+ <=> 3-Methylbutyraldehyde oxime + 3 H2O + 2 NADP+ + CO2 (R08664)
- Homomethionine + 2 [Reduced NADPH---hemoprotein reductase] + 2 Oxygen <=> 4-Methylthiobutanaldoxime + 2 [Oxidized NADPH---hemoprotein reductase] + CO2 + 3 H2O (R08665)
- Dihomomethionine + 2 [Reduced NADPH---hemoprotein reductase] + 2 Oxygen <=> 5-Methylthiopentanaldoxime + 2 [Oxidized NADPH---hemoprotein reductase] + CO2 + 3 H2O (R08670)
- Trihomomethionine + 2 [Reduced NADPH---hemoprotein reductase] + 2 Oxygen <=> 6-Methylthiohexanaldoxime + 2 [Oxidized NADPH---hemoprotein reductase] + CO2 + 3 H2O (R08672)
- Tetrahomomethionine + 2 [Reduced NADPH---hemoprotein reductase] + 2 Oxygen <=> 7-Methylthioheptanaldoxime + 2 [Oxidized NADPH---hemoprotein reductase] + CO2 + 3 H2O (R08673)
- Pentahomomethionine + 2 [Reduced NADPH---hemoprotein reductase] + 2 Oxygen <=> 8-Methylthiooctanaldoxime + 2 [Oxidized NADPH---hemoprotein reductase] + CO2 + 3 H2O (R08674)
- Hexahomomethionine + 2 [Reduced NADPH---hemoprotein reductase] + 2 Oxygen <=> 9-Methylthiononanaldoxime + 2 [Oxidized NADPH---hemoprotein reductase] + CO2 + 3 H2O (R08675)
- L-Phenylalanine + 2 Oxygen + 2 [Reduced NADPH---hemoprotein reductase] <=> (E)-Phenylacetaldoxime + 2 [Oxidized NADPH---hemoprotein reductase] + CO2 + 3 H2O (R09578)
- L-Tyrosine + 2 Oxygen + 2 [Reduced NADPH---hemoprotein reductase] <=> (E)-4-Hydroxyphenylacetaldehyde oxime + 2 [Oxidized NADPH---hemoprotein reductase] + 3 H2O + CO2 (R10671)
- L-Polyhomomethionine + 2 [Reduced NADPH---hemoprotein reductase] + 2 Oxygen <=> omega-(Methylthio)-(E)-alkanal oxime + 2 [Oxidized NADPH---hemoprotein reductase] + CO2 + 3 H2O (R11646)

## Pathways
- Tryptophan metabolism (rn00380)
- Glucosinolate biosynthesis (rn00966)
- Metabolic pathways (rn01100)
- Biosynthesis of secondary metabolites (rn01110)
- 2-Oxocarboxylic acid metabolism (rn01210)

## Orthologs
- tryptophan N-monooxygenase [EC:1.14.14.156] (K11812)
- tryptophan N-monooxygenase [EC:1.14.14.156] (K11813)
- phenylalanine N-monooxygenase [EC:1.14.14.40] (K12153)
- homomethionine N-monooxygenase [EC:1.14.14.42] (K12154)
- homomethionine N-monooxygenase [EC:1.14.14.42] (K12155)
- tyrosine N-monooxygenase [EC:1.14.14.36] (K13027)
